cyclin-dependent kinase 1
KEGG ortholog K02087
Symbol: CDK1, CDC2
EC: 2.7.11.22, 2.7.11.23

## Pathways
- Homologous recombination (map03440)
- Cell cycle (map04110)
- Oocyte meiosis (map04114)
- p53 signaling pathway (map04115)
- Cellular senescence (map04218)
- Gap junction (map04540)
- Progesterone-mediated oocyte maturation (map04914)
- Human immunodeficiency virus 1 infection (map05170)
- Viral carcinogenesis (map05203)

## Functional classification
- KEGG Orthology (KO) > Brite Hierarchies > Protein families: metabolism > Protein kinases
- KEGG Orthology (KO) > Brite Hierarchies > Protein families: genetic information processing > DNA replication proteins
- KEGG Orthology (KO) > Brite Hierarchies > Protein families: genetic information processing > Chromosome and associated proteins
- KEGG Orthology (KO) > Brite Hierarchies > Protein families: signaling and cellular processes > Exosome
- Enzymes > 2. Transferases > 2.7  Transferring phosphorus-containing groups > 2.7.11  Protein-serine/threonine kinases > 2.7.11.22  cyclin-dependent kinase
- Enzymes > 2. Transferases > 2.7  Transferring phosphorus-containing groups > 2.7.11  Protein-serine/threonine kinases > 2.7.11.23  [RNA-polymerase]-subunit kinase
- Protein kinases > Serine/threonine kinases: CMGC group > CDK family
- DNA replication proteins > Eukaryotic type > DNA Replication Termination Factors > Prevention of re-replication factors
- Chromosome and associated proteins > Eukaryotic type > Centrosome formation proteins > Kinases and associated factors
- Exosome > Exosomal proteins > Exosomal proteins of haemopoietic cells  (B-cell, T-cell, DC-cell, reticulocyte, and mast cell)

## Genes in model organisms
- Homo sapiens (human): CDK1
- Mus musculus (house mouse): Cdk1
- Drosophila melanogaster (fruit fly): Cdk1
- Caenorhabditis elegans (nematode): cdk-1
- Rattus norvegicus (rat): Cdk1
- Danio rerio (zebrafish): cdk1

## Cross-references
- GO: 0004693 0008353

## References
- Lindqvist A et al. The decision to enter mitosis: feedback and redundancy in the mitotic entry network. J Cell Biol 185:193-202 (2009) doi:10.1083/jcb.200812045
- Lee MG and Nurse P. Complementation used to clone a human homologue of the fission yeast cell cycle control gene cdc2. Nature 327:31-5 (1987) PMID:3553962
